# polysaccharide biosynthesis transport protein
KEGG ortholog K16554
Symbol: exoP, vpsO
EC: 2.7.10.3

Pathways
Biofilm formation - Vibrio cholerae (map05111)

Functional classification
KEGG Orthology (KO) > Brite Hierarchies > Protein families: metabolism > Protein kinases
KEGG Orthology (KO) > Brite Hierarchies > Protein families: signaling and cellular processes > Transporters
Enzymes > 2. Transferases > 2.7  Transferring phosphorus-containing groups > 2.7.10  Protein-tyrosine kinases > 2.7.10.3  bacterial tyrosine kinase
Protein kinases > Non-receptor tyrosine kinases > Bacterial
Transporters > Other transporters > Accessory factors involved in transport

Genes in model organisms
Synechocystis sp. PCC 6803: epsB, sll5052

Cross-references
COG: COG0489 COG3206
GO: 0004713
TC: 8.A.3.1

References
Skorupska A et al. Rhizobial exopolysaccharides: genetic control and symbiotic functions. Microb Cell Fact 5:7 (2006) doi:10.1186/1475-2859-5-7
Glucksmann MA et al. Genes needed for the modification, polymerization, export, and processing of succinoglycan by Rhizobium meliloti: a model for succinoglycan biosynthesis. J Bacteriol 175:7045-55 (1993) PMID:8226646
